AWAT1 (Homo sapiens): relations recorded in Comparative Toxicogenomics Database
This database curates links between chemicals and genes. Its gene-to-gene pairs are inferred by rule, often only because both genes are linked to the same chemical, so the cited papers may not show a direct effect.

AWAT1 is affected by 2,3,7,8-tetrachlorodibenzodioxine [PMID 21998131, 28973660]; CGP 52608 [PMID 28238834]; benzo[a]pyrene [PMID 27901495]; cadmium atom [PMID 35301059]; clothianidin [PMID 31626844]; nickel atom [PMID 24768652].
AWAT1 is in a complex with RORA.